Alanine and Aspartate Metabolism in Saccharomyces cerevisiae S288C
Subsystem of iND750, a genome-scale metabolic model of Saccharomyces cerevisiae S288C. It holds 15 reactions and 16 genes.

1. Asparagine synthase (glutamine-hydrolysing), EC 6.3.5.4
   L-Aspartate + ATP + L-Glutamine + H2O → AMP + L-Asparagine + L-Glutamate + H+ + Diphosphate  (cytosol)
   Genes: YML096W or ASN2 [YGR124W] or ASN1 [YPR145W]
   Rhea 12231, 12229; KEGG R00578; MetaNetX MNXR96059

2. Aspartate transaminase, EC 2.6.1.1
   2-Oxoglutarate + L-Aspartate ⇌ L-Glutamate + Oxaloacetate  (cytosol)
   Genes: AAT2 [YLR027C]
   Rhea 21824, 21827; KEGG R00355; MetaNetX MNXR96079

3. L-alanine transaminase, EC 2.6.1.2
   2-Oxoglutarate + L-Alanine ⇌ L-Glutamate + Pyruvate  (cytosol)
   Genes: ALT2 [YDR111C]
   Rhea 19453, 19455; KEGG R00258; MetaNetX MNXR95698

4. Aspartate kinase, EC 2.7.2.4
   L-Aspartate + ATP → 4-Phospho-L-aspartate + ADP  (cytosol)
   Genes: HOM3 [YER052C]
   Rhea 23779, 23777; KEGG R00480; MetaNetX MNXR96085

5. Aspartate-semialdehyde dehydrogenase, EC 1.2.1.11
   4-Phospho-L-aspartate + H+ + NADPH → L-Aspartate 4-semialdehyde + NADP+ + Phosphate  (cytosol)
   Genes: HOM2 [YDR158W]
   Rhea 24285, 24284; KEGG R02291; MetaNetX MNXR96039

6. Aspartate transaminase, EC 2.6.1.1
   2-Oxoglutarate + L-Aspartate ⇌ L-Glutamate + Oxaloacetate  (mitochondria)
   Genes: AAT1 [YKL106W]
   Rhea 21824, 21827; KEGG R00355; MetaNetX MNXR96079

7. L alanine transaminase  mitochondrial, EC 2.6.1.2
   2-Oxoglutarate + L-Alanine ⇌ L-Glutamate + Pyruvate  (mitochondria)
   Genes: ALT1 [YLR089C]
   Rhea 19453, 19455; KEGG R00258; MetaNetX MNXR95698

8. Aspartate transaminase  peroxisomal, EC 2.6.1.1
   2-Oxoglutarate + L-Aspartate ⇌ L-Glutamate + Oxaloacetate  (peroxisome/glyoxysome)
   Genes: AAT2 [YLR027C]
   Rhea 21824, 21827; KEGG R00355; MetaNetX MNXR96079

9. Aspartyl-tRNA synthetase, EC 6.1.1.12, 6.1.1.23
   L-Aspartate + ATP + TRNA(Asp) → AMP + L-Aspartyl-tRNA(Asp) + Diphosphate  (cytosol)
   Genes: DPS1 [YLL018C]
   KEGG R05577; MetaNetX MNXR96101

10. Aspartyl tRNA synthetase  mitochondrial, EC 6.1.1.12, 6.1.1.23
   L-Aspartate + ATP + TRNA(Asp) → AMP + L-Aspartyl-tRNA(Asp) + Diphosphate  (mitochondria)
   Genes: MSD1 [YPL104W]
   KEGG R05577; MetaNetX MNXR96101

11. Alanyl-tRNA synthetase, EC 6.1.1.7
   L-Alanine + ATP + TRNA(Ala) → L-Alanyl-tRNA(Ala) + AMP + Diphosphate  (cytosol)
   Genes: ALA1 [YOR335C]
   MetaNetX MNXR95701

12. Carnitine O acetyltransferase, EC 2.3.1.7
   Acetyl-CoA + L-Carnitine → O Acetylcarnitine + CoA  (cytosol)
   Rhea 21136, 21137; KEGG R02396; MetaNetX MNXR96926

13. Homocysteine S-methyltransferase, EC 2.1.1.10
   S-Adenosyl-L-methionine + L-Homocysteine → S-Adenosyl-L-homocysteine + H+ + L-Methionine  (cytosol)
   Genes: MHT1 [YLL062C] or SAM4 [YPL273W]
   Rhea 21820, 21823; KEGG R00650; MetaNetX MNXR100577

14. Carnitine O aceyltransferase  mitochondrial, EC 2.3.1.7
   O Acetylcarnitine + CoA → Acetyl-CoA + L-Carnitine  (mitochondria)
   Genes: YAT1 [YAR035W]
   Rhea 21136, 21137; KEGG R02396; MetaNetX MNXR96926

15. CSNATirm, EC 2.3.1.7
   Acetyl-CoA + L-Carnitine → O Acetylcarnitine + CoA  (mitochondria)
   Genes: CAT2 [YML042W]
   Rhea 21136, 21137; KEGG R02396; MetaNetX MNXR96926